T cell differentiation and zinc homeostasis enabled by slc39a6 (D.rerio)
Organism: Danio rerio
Type: Gene Ontology causal activity model
Gene products: slc39a6

Activities:
1. activity of slc39a6 [mutant phenotype: PMID 30851936]
   is causally upstream of or within intracellular zinc ion homeostasis [mutant phenotype: PMID 30851936]

2. activity of slc39a6 [mutant phenotype: PMID 30851936]
   is causally upstream of or within T cell differentiation in thymus [mutant phenotype: PMID 30851936]